Organism: Mus musculus

Receptors in cell-cell communication lists:
- Sell (L-selectin): listed by OmniPath ligrecextra; stimulation; PMID 12889478, 18606703

Ligand: D3YW47